MNXR158696: Enoyl Coenzyme A Hydratase

Reaction: 10 NADH + 11 acetyl-CoA + 8 FADH2 + 26 H(+) = (13Z,16Z)-docosadienoyl-CoA + 8 FAD + 10 CoA + 10 NAD(+) + 10 H2O
Mass and charge balanced.

The same reaction in each source database:
- BiGG HMR_3424 (Enoyl Coenzyme A Hydratase): 11 Acetyl-CoA + 8 Flavin adenine dinucleotide reduced + 10 H+ + 10 Nicotinamide adenine dinucleotide - reduced = 10 Coenzyme A + 8 Flavin adenine dinucleotide oxidized + 10 H2O H2O + 10 Nicotinamide adenine dinucleotide + 13Z,16Z-Docosadienoyl Coenzyme A
